# psoriasis susceptibility 1 candidate gene 2 protein
KEGG ortholog K25725
Symbol: PSORS1C2, SPR1

Functional classification:
- KEGG Orthology (KO) > Not Included in Pathway or Brite > Unclassified: signaling and cellular processes > Others

Genes in model organisms:
- Homo sapiens (human): PSORS1C2
- Mus musculus (house mouse): Psors1c2
- Rattus norvegicus (rat): Psors1c2

References:
- Chang YT et al. SPR1 gene near HLA-C is unlikely to be a psoriasis susceptibility gene. Exp Dermatol 12:307-14 (2003) doi:10.1034/j.1600-0625.2003.00039.x
